Fkrp mouse PMID:31296900
Organism: Mus musculus
Type: Gene Ontology causal activity model

Activities:
1. activity of Fkrp [PMID 31296900]
   occurs in: skeletal muscle [PMID 31296900]
   is causally upstream of or within pentose metabolic process [PMID 31296900]
2. activity of Fkrp [PMID 31296900]
   occurs in: skeletal muscle [PMID 31296900]
   is causally upstream of or within extracellular matrix organization [PMID 31296900]
3. activity of Fkrp [PMID 31296900]
   occurs in: skeletal muscle [PMID 31296900]
   is causally upstream of or within pentitol metabolic process [PMID 31296900]
4. activity of Fkrp [PMID 31296900]
   occurs in: skeletal muscle [PMID 31296900]
   is causally upstream of or within glycolytic process [PMID 31296900]
5. activity of Fkrp [PMID 31296900]
   occurs in: skeletal muscle [PMID 31296900]
   is causally upstream of or within lipid metabolic process [PMID 31296900]

Gene products: Fkrp